PLP2: innate immunity interactions
Curated in InnateDB. Organism: Homo sapiens.

- CCR1 physically associates with PLP2 (physical association). coimmunoprecipitation, epithelial cell, embryonic kidney cell line, PMID 15474493
- CCR1 physically associates with PLP2 (physical association). two hybrid, fibroblast, kidney, PMID 15474493